Text mining of the figure suggests these Homo sapiens genes: MYC, ERN1, NIN

Caption: Symbiotic signaling downstream of oscillations. The generation of oscillations requires components essential for both rhizobia and symbioses, collectively referred to as the common symbiosis (SYM) signaling pathway. is responsible for decoding the oscillations through its association with and calmodulin (CaM; ). associates with and phosphorylates CYCLOPS (). Downstream of and CYCLOPS, a suit of GRAS transcription factors are required to activate nodulation or programs (). NODULATION SIGNALING PATHWAY2 (NSP2) associates with both the nodulation-specific GRAS transcription factor NSP1 () and the -specific GRAS transcription factor REQUIRED FOR ARBUSCULAR MYCORRHIZATION1 (RAM1; ). The complex NSP2/NSP1 is required for the expression of nodulation genes (ERN1, NIN, and ENOD11), while the complex NSP2/RAM1 modulates the expression of -specific genes such as RAM2 (). In this model, we hypothesize that upon symbiont stimulation (Myc or Nod factors), the transcription factor complexes are recruited by specific unknown (X) or nodulation (Y) components. The /CYCLOPS complex is activated via oscillations and activates symbiotic gene expression, either independently or in combination with the GRAS protein complexes.
Paper: Nuclear Calcium Signaling in Plants. Myriam Charpentier, et al. Plant Physiol. 2013 Oct;163(2):496-503. PMC3793031, Figure 2
Pathway figure: Symbiotic signaling downstream of  oscillations
